AMP biosynthesis via salvage pathway in Burkholderia pseudomallei (strain K96243)

Class: Purine metabolism

Sub-pathway: AMP from ADP
Step 1 of 1: Adenylate kinase, gene adk (BPSL0875), UniProt Q63WL6, EC 2.7.4.3
  AMP + ATP = 2 ADP [RHEA:12973]
  Location: Cytoplasm
  Function: Catalyzes the reversible transfer of the terminal phosphate group between ATP and AMP. Plays an important role in cellular energy homeostasis and in adenine nucleotide metabolism.
  Evidence for the pathway: by sequence model

Sub-pathway: AMP from adenine
Step 1 of 1: Adenine phosphoribosyltransferase, gene apt (BPSL0540), UniProt Q63XK0, EC 2.4.2.7
  AMP + diphosphate = 5-phospho-alpha-D-ribose 1-diphosphate + adenine [RHEA:16609]
  Location: Cytoplasm
  Evidence for the pathway: by sequence model
